A glycan

Properties
Mass: 1869.8
Composition: (Gal)3 (GalNAc)3 (GlcNAc)3 (LFuc)1

This glycan is (Gal)3 (GalNAc)3 (GlcNAc)3 (LFuc)1.
KEGG glycan G04568

Cross-references
CCSD
GlyTouCan: G97452SL
JCGGDB: JCGG-STR011048

References
Podolsky DK. Oligosaccharide structures of human colonic mucin. J Biol Chem 260:8262-71 (1985) PMID:4008490
